N-Acetylmannosamine 6-phosphate (cpd02612) in ModelSEED biochemistry

formula C8H14NO9P, charge -2, mass 300.0; SMILES CC(=O)N[C@@H]1C(O)O[C@H](COP(=O)([O-])[O-])[C@@H](O)[C@@H]1O; InChIKey BRGMHAYQAZFZDJ-ZTVVOAFPSA-L

Synonyms: N-acetyl-D-mannosamine 6-phosphate; N-acetyl-D-mannosamine-6-P; N-acetyl-mannosamine 6-phosphate; N-acetyl-mannosamine-6-P; N-acetylmannosamine-6-P; ManNAc-6-P; N-Acetyl-D-mannosamine 6-phosphate; N-acetyl-D-mannosamine-6-phosphate

KEGG C04257; MetaCyc N-ACETYL-D-MANNOSAMINE-6P; BiGG acmanap

Formed in:
- N-Acetyl-D-glucosamine 6-phosphate <=> N-Acetylmannosamine 6-phosphate (rxn01506, EC 5.1.3.9)
- ATP + N-Acetyl-D-mannosamine <=> ADP + H+ + N-Acetylmannosamine 6-phosphate (rxn01951, EC 2.7.1.60)
- Phosphoenolpyruvate [inside] + N-Acetyl-D-mannosamine [outside] <=> Pyruvate [inside] + N-Acetylmannosamine 6-phosphate [inside] (rxn08046)
- ATP + N-acetyl-beta-D-mannosamine <=> ADP + H+ + N-Acetylmannosamine 6-phosphate (rxn20272, EC 2.7.1.60)
- Phosphoenolpyruvate [inside] + N-acetyl-beta-D-mannosamine [outside] <=> Pyruvate [inside] + N-Acetylmannosamine 6-phosphate [inside] (rxn29181)
Consumed in:
- H2O + N-Acetylmannosamine 6-phosphate => Phosphate + N-Acetyl-D-mannosamine (rxn01952, EC 3.1.3.-)
- H2O + Phosphoenolpyruvate + N-Acetylmannosamine 6-phosphate => Phosphate + N-Acetylneuraminate 9-phosphate (rxn03064, EC 2.5.1.56, 2.5.1.57)